MetaCyc pathway class: Rhamnogalacturonan Type I Degradation

ModelSEED biochemistry holds 5 reactions in this class.

Broader classes: Polysaccharide Degradation; Polymeric Compound Degradation; Carbohydrate Degradation; Degradation/Utilization/Assimilation

Pathways whose reactions all fall in this class (2):
- rhamnogalacturonan type I degradation I (1 reactions)
- rhamnogalacturonan type I degradation II (bacteria) (4 reactions)